RHOV: pathway-derived functional interactions
Reactome functional interaction network. Organism: Homo sapiens.

RHOV is functionally linked, without direction, to [same complex, shared input] PAK1, PAK2, PAK6.